Relations of Homo sapiens EPDR1 in Comparative Toxicogenomics Database, through Pathway Commons
This database curates links between chemicals and genes. Its gene-to-gene pairs are inferred by rule, often only because both genes are linked to the same chemical, so the cited papers may not show a direct effect.

EPDR1 has its expression controlled by NOG [PMID 27188386]; PPARA [PMID 19710929]; TGFB1 [PMID 30165855].
EPDR1 is affected by 17beta-estradiol [PMID 30165855]; 2,3,7,8-tetrachlorodibenzodioxine [PMID 20106945, 21632981, 23238561]; 4,4'-sulfonyldiphenol [PMID 34186270]; Delta(9)-tetrahydrocannabinol [PMID 29691375]; N(alpha)-methyl-L-tryptophan [PMID 31054353]; N-methyl-4-phenylpyridinium [PMID 24810058]; acetylsalicylic acid [PMID 20457246]; acrylamide [PMID 32763439]; aflatoxin B1 [PMID 23630614, 27153756]; aflatoxin M1 [PMID 30928695]; all-trans-retinoic acid [PMID 23830798, 33167477]; belinostat [PMID 27188386]; benzo[a]pyrene [PMID 22228805, 27901495, 32234424, 33278487, 34015484]; bis(2-ethylhexyl) phthalate [PMID 31163220]; bisphenol A [PMID 25912373, 30816183, 32071231, 32528016, 34186270, 34947998]; bisphenol F [PMID 34186270]; butanal [PMID 26079696]; cadmium dichloride [PMID 24527689]; cisplatin [PMID 27392435, 27594783]; clothianidin [PMID 29044138]; dorsomorphin [PMID 27188386]; mercury dibromide [PMID 26272509, 27188386]; methylmercury chloride [PMID 28001369]; nickel atom [PMID 24768652, 25583101]; nickel sulfate [PMID 22714537].
EPDR1 is affected by p-chloromercuribenzoic acid [PMID 26272509, 27188386]; perfluorooctanoic acid [PMID 26879310]; phenylmercury acetate [PMID 26272509, 27188386]; pirinixic acid [PMID 19710929]; rotenone [PMID 29955902]; silicon dioxide [PMID 23806026]; sodium arsenite [PMID 22714537]; sulforaphane [PMID 31838189]; sunitinib [PMID 31533062]; triclosan [PMID 30510588]; valproic acid [PMID 23179753, 25979313, 26272509, 27188386].